Pathway figure: Extravasation steps in lung cancer brain metastasis
Paper: Insights into the Molecular Mechanisms Mediating Extravasation in Brain Metastasis of Breast Cancer, Melanoma, and Lung Cancer. Rama Alsabbagh, et al. Cancers (Basel). 2023 Apr;15(8). PMC10137309, F3
Text mining of the figure suggests these Homo sapiens genes: ALCAM, AKR1B10, CCL2, ADAM9, MFSD2A, RHO

Caption: Schematic representation of extravasation steps in lung cancer brain metastasis. (A) Rolling and firm adhesion: During adhesion to BE, lung cancer cells express ALCAM, CD15, CD15s (sLex), annexin A1 and ADAM9 that upregulate integrin α3β1 [35,130,134]. (B) Trans-endothelial migration: During TEM, BECs downregulate the expression of Mfsd2a to induce permeability of BBB. Downregulation of adenosine A2A receptor in lung cancer cells activate SDF-1/CXCR4 signaling pathway and inhibits the expression of claudin-5, occludin, and ZO-1 [136]. Upregulation of AKR1B10, degrades (ZO-1 and VE- cadherin) and increases the levels of MMP2 and MMP9 [137]. BE Rho/ROCK signaling facilitates TEM with subsequent disruption of (occludin, claudin-5, and ZO-1) [139]. PLGF disrupts occludin and ZO-1 through interacting with its receptor, VEGFR-1 [140]. Visfatin upregulates CCL2 to promote TEM [142]. Photo created with BioRender.com.
